Vismodegib Drug Metabolism (SMP0130865, PW132533)

Organism: Homo sapiens
Category: Metabolite Pathway / Metabolic

Summary
Vismodegib is a drug that is not metabolized by the human body as determined by current research and biotransformer analysis. Vismodegib passes through the liver and is then excreted from the body mainly through the kidney.

Proteins
Solute carrier organic anion transporter family member 1B1 (SLCO1B1, Q9Y6L6)

Compounds and other labels in the diagram
Liver

References
PMID 29126136, PMID 10358072, PMID 10601278, PMID 10644574